Regulated entity: H2AC21
Type: protein
Organism: Homo sapiens
Identifier: Q8IUE6
Protein name: Histone H2A type 2-B

Curated causal relations that act on it:
- DZIP3 (E3 ubiquitin-protein ligase DZIP3) up-regulates the activity of H2AC21 by monoubiquitination at Lys119 (IQAVLLPkKTESHKP).
  Evidence (PMID 18206970; Homo sapiens, HEK-293 cell): 2A-HUB catalyzes monoubiquitination of H2A at lysine 119, functioning as a combinatoric component of the repression machinery required for specific gene regulation programs. Thus, 2A-HUB mediates a selective repression of a specific set of chemokine genes in macrophages, critically modulating migratory responses to TLR activation. H2A monoubiquitination acts to prevent FACT recruitment at the transcriptional promoter region, blocking RNA polymerase II release at the early stage of elongation.
- SLBP (Histone RNA hairpin-binding protein) increases the expression of H2AC21 by translation regulation.
  Evidence (PMID 19155325; Homo sapiens, U2-OS cell): Synthesis of mature histone mRNA requires only a single processing reaction: an endonucleolytic cleavage between a conserved stem-loop and a purine-rich downstream element to form the 3' end. The stem-loop binding protein (SLBP) is required for processing, and following processing, histone mRNA is transported to the cytoplasm, where SLBP participates in translation of the histone mRNA We used radiolabeled probes generated by PCR targeting the open reading frame (ORF) to detect histones H2A, H2B, H3, H4, and H1 and used 7SK snRNA as a loading control (Fig. 2A). The abundance of histone H2A, H2B, H3, and H4 mRNAs is reduced to 37% to 70% of control levels in the SLBP knockdown cells when compared to the C2 control.